MNXR169126: hydroxysqualene synthase

Reaction: diphosphate (MNXM11) + hydroxysqualene (MNXM730370) = presqualene diphosphate (MNXM738581) + H2O (WATER)
Mass and charge balanced.
Compounds:
- diphosphate (MNXM11; chebi:33019), HO7P2, charge -3, SMILES [H]OP(=O)([O-])OP(=O)([O-])[O-]
- hydroxysqualene (MNXM730370; chebi:88123), C30H50O, charge 0, SMILES CC(C)=CCC/C(C)=C/CC/C(C)=C/C[C@@H](O)/C=C(\C)CC/C=C(\C)CCC=C(C)C
- presqualene diphosphate (MNXM738581; chebi:57310), C30H49O7P2, charge -3, SMILES CC(C)=CCC/C(C)=C/CC/C(C)=C/[C@H]1[C@H](COP(=O)([O-])OP(=O)([O-])[O-])[C@@]1(C)CC/C=C(\C)CCC=C(C)C
- H2O (WATER; mnx:WATER), H2O, charge 0, SMILES [H]O[H]
EC numbers: 4.2.3.156 (hydroxysqualene synthase)

The same reaction in each source database:
- Rhea 47984: presqualene diphosphate + H2O = hydroxysqualene + diphosphate
